A KEGG ortholog group

## Pathways
* Endocytosis (map04144)

## Functional classification
* KEGG Orthology (KO) > Brite Hierarchies > Protein families: genetic information processing > Membrane trafficking
* Membrane trafficking > Endosome - Lysosome transport > Endosomal sorting complexes required for transport (ESCRT) > ESCRT associated proteins

This ortholog is vacuolar protein sorting-associated protein VTA1.
KEGG ortholog K12199
Symbol: VTA1, LIP5

## Genes in model organisms
* Homo sapiens (human): VTA1
* Mus musculus (house mouse): Gm57851, Vta1
* Drosophila melanogaster (fruit fly): Vta1
* Caenorhabditis elegans (nematode): T23G11.7
* Saccharomyces cerevisiae (budding yeast): VTA1
* Arabidopsis thaliana (thale cress): EXT-like
* Rattus norvegicus (rat): Vta1
* Danio rerio (zebrafish): vta1
* Oryza sativa japonica (Japanese rice): 4340850

## References
* Shiflett SL et al. Characterization of Vta1p, a class E Vps protein in Saccharomyces cerevisiae. J Biol Chem 279:10982-90 (2004) doi:10.1074/jbc.M312669200
